Reaction: 2 H2O + Bis(glycerophospho)-glycerol <-> 2 sn-Glycerol 3-phosphate + Glycerol (SABIO-RK)

Escherichia coli: glycerophosphodiester phosphodiesterase (EC 3.1.4.46), glpQ (P09394). Source: Periplasmic glycerophosphodiester phosphodiesterase of Escherichia coli, a new enzyme of the glp regulon (PMID 6304089).
  - H2O + Bis(glycerophospho)-glycerol => Glycerol + sn-Glycerol 3-phosphate; activated by Ca2+; pH 9, 25 °C; Vmax 0.0003833 katal g^-1, concentration(unknown compound) 0.0002 to 0.002 mg/ml, Km(Bis(glycerophospho)-glycerol) 0.0006 M, concentration(Ca2+) 0.01 M, concentration(Bis(glycerophospho)-glycerol) 0 to 0.0005 M